EC 3.4.21.83: Oligopeptidase B (BRENDA) (part 2 of 6)
Reaction: Hydrolysis of -Arg-/-, -Lys-/- bonds in oligopeptides, even when P1' residue is proline
kcat in Trypanosoma brucei: 12 s-1 for 2-aminobenzoyl-AGGRGDGQ-N-(2,4-dinitrophenyl)ethylenediamine (pH 8.0, 37°C) [Hemerly 2003]; 12 s-1 for 2-aminobenzoyl-AGPRGAGQ-N-(2,4-dinitrophenyl)ethylenediamine (pH 8.0, 37°C) [Hemerly 2003]; 12 s-1 for 2-aminobenzoyl-AGGRGEGQ-N-(2,4-dinitrophenyl)ethylenediamine (pH 8.0, 37°C) [Hemerly 2003]; 13 s-1 for 2-aminobenzoyl-AGGRYAGQ-N-(2,4-dinitrophenyl)ethylenediamine (pH 8.0, 37°C) [Hemerly 2003]; 13 s-1 for 2-aminobenzoyl-AGGREAGQ-N-(2,4-dinitrophenyl)ethylenediamine (pH 8.0, 37°C) [Hemerly 2003]; 13 s-1 for 2-aminobenzoyl-AGKRGAGQ-N-(2,4-dinitrophenyl)ethylenediamine (pH 8.0, 37°C) [Hemerly 2003]; 13 s-1 for 2-aminobenzoyl-AGGRGGGQG-N-(2,4-dinitrophenyl)ethylenediamine (pH 8.0, 37°C) [Hemerly 2003]; 14 s-1 for 2-aminobenzoyl-AGGRNAGQ-N-(2,4-dinitrophenyl)ethylenediamine (pH 8.0, 37°C) [Hemerly 2003]; 15 s-1 for 2-aminobenzoyl-AGGRDAGQ-N-(2,4-dinitrophenyl)ethylenediamine (pH 8.0, 37°C) [Hemerly 2003]; 15 s-1 for 2-aminobenzoyl-AGGRGFGQ-N-(2,4-dinitrophenyl)ethylenediamine (pH 8.0, 37°C) [Hemerly 2003]; 15 s-1 for 2-aminobenzoyl-ANGRGAGQ-N-(2,4-dinitrophenyl)ethylenediamine (pH 8.0, 37°C) [Hemerly 2003]; 17 s-1 for 2-aminobenzoyl-AGGRGHGQ-N-(2,4-dinitrophenyl)ethylenediamine (pH 8.0, 37°C) [Hemerly 2003]; 17 s-1 for 2-aminobenzoyl-AGGRGADQ-N-(2,4-dinitrophenyl)ethylenediamine (pH 8.0, 37°C) [Hemerly 2003]; 17 s-1 for 2-aminobenzoyl-AGGRGTGQ-N-(2,4-dinitrophenyl)ethylenediamine (pH 8.0, 37°C) [Hemerly 2003]; 19 s-1 for 2-aminobenzoyl-AGLRGAGQ-N-(2,4-dinitrophenyl)ethylenediamine (pH 8.0, 37°C) [Hemerly 2003]; 19 s-1 for 2-aminobenzoyl-AGTRGAGQ-N-(2,4-dinitrophenyl)ethylenediamine (pH 8.0, 37°C) [Hemerly 2003]; 19 s-1 for 2-aminobenzoyl-AGGRMAGQ-N-(2,4-dinitrophenyl)ethylenediamine (pH 8.0, 37°C) [Hemerly 2003]; 20 s-1 for 2-aminobenzoyl-AGGRGAMQ-N-(2,4-dinitrophenyl)ethylenediamine (pH 8.0, 37°C) [Hemerly 2003]; 20 s-1 for 2-aminobenzoyl-AGGRGYGQ-N-(2,4-dinitrophenyl)ethylenediamine (pH 8.0, 37°C) [Hemerly 2003]; 21 s-1 for 2-aminobenzoyl-AHGRGAGQ-N-(2,4-dinitrophenyl)ethylenediamine (pH 8.0, 37°C) [Hemerly 2003]; 22 s-1 for 2-aminobenzoyl-AGFRGAGQ-N-(2,4-dinitrophenyl)ethylenediamine (pH 8.0, 37°C) [Hemerly 2003]; 24 s-1 for 2-aminobenzoyl-AGMRGAGQ-N-(2,4-dinitrophenyl)ethylenediamine (pH 8.0, 37°C) [Hemerly 2003]; 24 s-1 for 2-aminobenzoyl-AGYRGAGQ-N-(2,4-dinitrophenyl)ethylenediamine (pH 8.0, 37°C) [Hemerly 2003]; 25 s-1 for 2-aminobenzoyl-AGGRGLGQ-N-(2,4-dinitrophenyl)ethylenediamine (pH 8.0, 37°C) [Hemerly 2003]; 28 s-1 for 2-aminobenzoyl-AGGRGIGQ-N-(2,4-dinitrophenyl)ethylenediamine (pH 8.0, 37°C) [Hemerly 2003]
kcat in Trypanosoma brucei: 29 s-1 for 2-aminobenzoyl-ALGRGAGQ-N-(2,4-dinitrophenyl)ethylenediamine (pH 8.0, 37°C) [Hemerly 2003]; 30 s-1 for 2-aminobenzoyl-ATGRGAGQ-N-(2,4-dinitrophenyl)ethylenediamine (pH 8.0, 37°C) [Hemerly 2003]; 31 s-1 for 2-aminobenzoyl-AGGRGANQ-N-(2,4-dinitrophenyl)ethylenediamine (pH 8.0, 37°C) [Hemerly 2003]; 35 s-1 for 2-aminobenzoyl-AIGRGAGQ-N-(2,4-dinitrophenyl)ethylenediamine (pH 8.0, 37°C) [Hemerly 2003]; 36 s-1 for 2-aminobenzoyl-AGGRGAVQ-N-(2,4-dinitrophenyl)ethylenediamine (pH 8.0, 37°C) [Hemerly 2003]; 37 s-1 for 2-aminobenzoyl-AGGRGATQ-N-(2,4-dinitrophenyl)ethylenediamine (pH 8.0, 37°C) [Hemerly 2003]; 37 s-1 for 2-aminobenzoyl-AFGRGAGQ-N-(2,4-dinitrophenyl)ethylenediamine (pH 8.0, 37°C) [Hemerly 2003]; 39 s-1 for 2-aminobenzoyl-AMGRGAGQ-N-(2,4-dinitrophenyl)ethylenediamine (pH 8.0, 37°C) [Hemerly 2003]; 41 s-1 for 2-aminobenzoyl-ASGRGAGQ-N-(2,4-dinitrophenyl)ethylenediamine (pH 8.0, 37°C) [Hemerly 2003]; 42 s-1 for 2-aminobenzoyl-AQGRGAGQ-N-(2,4-dinitrophenyl)ethylenediamine (pH 8.0, 37°C) [Hemerly 2003]; 45 s-1 for 2-aminobenzoyl-AVGRGAGQ-N-(2,4-dinitrophenyl)ethylenediamine (pH 8.0, 37°C) [Hemerly 2003]; 47 s-1 for 2-aminobenzoyl-AYGRGAGQ-N-(2,4-dinitrophenyl)ethylenediamine (pH 8.0, 37°C) [Hemerly 2003]; 47 s-1 for 2-aminobenzoyl-AGGRGALQ-N-(2,4-dinitrophenyl)ethylenediamine (pH 8.0, 37°C) [Hemerly 2003]; 51 s-1 for 2-aminobenzoyl-AGGRGAQQ-N-(2,4-dinitrophenyl)ethylenediamine (pH 8.0, 37°C) [Hemerly 2003]; 55 s-1 for 2-aminobenzoyl-AGGRGAIQ-N-(2,4-dinitrophenyl)ethylenediamine (pH 8.0, 37°C) [Hemerly 2003]; 68 s-1 for 2-aminobenzoyl-AGGRGAFQ-N-(2,4-dinitrophenyl)ethylenediamine (pH 8.0, 37°C) [Hemerly 2003]; 0.758 s-1 for benzoyl-L-Arg-7-amido-4-methylcoumarin (mutant enzyme E607Q, at 37°C) [Mohd Ismail 2010]; 1.24 s-1 for benzyloxycarbonyl-L-Arg-7-amido-4-methylcoumarin (mutant enzyme E607Q, at 37°C) [Mohd Ismail 2010]; 1.42 s-1 for benzoyl-L-Arg-7-amido-4-methylcoumarin (mutant enzyme E609R, at 37°C) [Mohd Ismail 2010]; 1.46 s-1 for benzoyl-L-Arg-7-amido-4-methylcoumarin (mutant enzyme E609F, at 37°C) [Mohd Ismail 2010]; 1.58 s-1 for benzyloxycarbonyl-L-Arg-7-amido-4-methylcoumarin (mutant enzyme E607Q/E609Q, at 37°C) [Mohd Ismail 2010]; 1.64 s-1 for benzoyl-L-Arg-7-amido-4-methylcoumarin (mutant enzyme E607Q/E609Q, at 37°C) [Mohd Ismail 2010]; 1.77 s-1 for benzyloxycarbonyl-L-Arg-7-amido-4-methylcoumarin (mutant enzyme E609F, at 37°C) [Mohd Ismail 2010]; 4.98 s-1 for benzoyl-L-Arg-7-amido-4-methylcoumarin (mutant enzyme E609L, at 37°C) [Mohd Ismail 2010]
kcat in Trypanosoma brucei: 5.03 s-1 for benzyloxycarbonyl-L-Arg-7-amido-4-methylcoumarin (mutant enzyme E609L, at 37°C) [Mohd Ismail 2010]; 5.37 s-1 for benzyloxycarbonyl-L-Arg-7-amido-4-methylcoumarin (mutant enzyme E609R, at 37°C) [Mohd Ismail 2010]; 5.42 s-1 for benzyloxycarbonyl-L-Arg-7-amido-4-methylcoumarin (mutant enzyme E609A, at 37°C) [Mohd Ismail 2010]; 6.84 s-1 for benzoyl-L-Arg-7-amido-4-methylcoumarin (mutant enzyme E609A, at 37°C) [Mohd Ismail 2010]; 7.81 s-1 for benzoyl-L-Arg-7-amido-4-methylcoumarin (mutant enzyme E609Q, at 37°C) [Mohd Ismail 2010]; 8.29 s-1 for benzoyl-L-Arg-7-amido-4-methylcoumarin (wild type enzyme, at 37°C) [Mohd Ismail 2010]; 9.36 s-1 for benzoyl-L-Arg-7-amido-4-methylcoumarin (mutant enzyme E610Q, at 37°C) [Mohd Ismail 2010]; 9.53 s-1 for benzyloxycarbonyl-L-Arg-7-amido-4-methylcoumarin (mutant enzyme E609Q/E610Q, at 37°C) [Mohd Ismail 2010]; 11.2 s-1 for benzoyl-L-Arg-7-amido-4-methylcoumarin (mutant enzyme E609Q/E610Q, at 37°C) [Mohd Ismail 2010]; 13.3 s-1 for benzyloxycarbonyl-L-Arg-7-amido-4-methylcoumarin (wild type enzyme, at 37°C) [Mohd Ismail 2010]; 15.2 s-1 for benzyloxycarbonyl-L-Arg-7-amido-4-methylcoumarin (mutant enzyme E610Q, at 37°C) [Mohd Ismail 2010]; 15.8 s-1 for benzyloxycarbonyl-L-Arg-7-amido-4-methylcoumarin (mutant enzyme E609Q, at 37°C) [Mohd Ismail 2010]; 1.17 s-1 for benzyloxycarbonyl-Leu-Lys-Arg-7-amido-4-methylcoumarin (mutant E172Q, pH not specified in the publication, temperature not specified in the publication) [Fukumoto 2013]; 1.38 s-1 for benzyloxycarbonyl-Arg-Thr-Lys-Arg-7-amido-4-methylcoumarin (mutant E172Q, pH not specified in the publication, temperature not specified in the publication) [Fukumoto 2013]; 2.91 s-1 for benzyloxycarbonyl-Leu-Lys-Arg-7-amido-4-methylcoumarin (mutant R689A, pH not specified in the publication, temperature not specified in the publication) [Fukumoto 2013]; 3.36 s-1 for benzyloxycarbonyl-Leu-Lys-Arg-7-amido-4-methylcoumarin (wild-type, pH not specified in the publication, temperature not specified in the publication) [Fukumoto 2013]; 3.62 s-1 for benzoyloxycarbonyl-Phe-Arg-7-amido-4-methylcoumarin (mutant R689A, pH not specified in the publication, temperature not specified in the publication) [Fukumoto 2013]; 3.91 s-1 for benzoyloxycarbonyl-Phe-Arg-7-amido-4-methylcoumarin (mutant E172Q, pH not specified in the publication, temperature not specified in the publication) [Fukumoto 2013]; 4.25 s-1 for benzyloxycarbonyl-Arg-Thr-Lys-Arg-7-amido-4-methylcoumarin (mutant R689A, pH not specified in the publication, temperature not specified in the publication) [Fukumoto 2013]
kcat in Trypanosoma brucei: 5.16 s-1 for benzyloxycarbonyl-Arg-Thr-Lys-Arg-7-amido-4-methylcoumarin (wild-type, pH not specified in the publication, temperature not specified in the publication) [Fukumoto 2013]; 5.82 s-1 for N2-benzyloxycarbonyl-Arg-Arg-7-amido-4-methylcoumarin (wild-type, pH not specified in the publication, temperature not specified in the publication) [Fukumoto 2013]; 6.61 s-1 for benzoyl-Arg-7-amido-4-methylcoumarin (mutant E172Q, pH not specified in the publication, temperature not specified in the publication) [Fukumoto 2013]; 6.64 s-1 for benzyloxycarbonyl-Arg-Thr-Lys-Arg-7-amido-4-methylcoumarin (mutant E524Q, pH not specified in the publication, temperature not specified in the publication) [Fukumoto 2013]; 6.93 s-1 for benzyloxycarbonyl-Leu-Lys-Arg-7-amido-4-methylcoumarin (mutant E524Q, pH not specified in the publication, temperature not specified in the publication) [Fukumoto 2013]; 7 s-1 for benzoyloxycarbonyl-Phe-Arg-7-amido-4-methylcoumarin (mutant E524Q, pH not specified in the publication, temperature not specified in the publication) [Fukumoto 2013]; 8.29 s-1 for benzoyloxycarbonyl-Phe-Arg-7-amido-4-methylcoumarin (wild-type, pH not specified in the publication, temperature not specified in the publication) [Fukumoto 2013]; 8.72 s-1 for N2-benzyloxycarbonyl-Arg-Arg-7-amido-4-methylcoumarin (mutant E172Q, pH not specified in the publication, temperature not specified in the publication) [Fukumoto 2013]; 9.55 s-1 for benzoyloxycarbonyl-Phe-Arg-7-amido-4-methylcoumarin (mutant E490Q, pH not specified in the publication, temperature not specified in the publication) [Fukumoto 2013]; 10 s-1 for benzyloxycarbonyl-Arg-Thr-Lys-Arg-7-amido-4-methylcoumarin (mutant E490Q, pH not specified in the publication, temperature not specified in the publication) [Fukumoto 2013]; 11.4 s-1 for N2-benzyloxycarbonyl-Arg-Arg-7-amido-4-methylcoumarin (mutant R689A, pH not specified in the publication, temperature not specified in the publication) [Fukumoto 2013]; 11.8 s-1 for N2-benzyloxycarbonyl-Arg-Arg-7-amido-4-methylcoumarin (mutant E524Q, pH not specified in the publication, temperature not specified in the publication) [Fukumoto 2013]; 12.3 s-1 for benzyloxycarbonyl-Leu-Lys-Arg-7-amido-4-methylcoumarin (mutant E490Q, pH not specified in the publication, temperature not specified in the publication) [Fukumoto 2013]; 13.3 s-1 for benzoyl-Arg-7-amido-4-methylcoumarin (wild-type, pH not specified in the publication, temperature not specified in the publication) [Fukumoto 2013]
kcat in Trypanosoma brucei: 13.4 s-1 for benzoyl-Arg-7-amido-4-methylcoumarin (mutant R689A, pH not specified in the publication, temperature not specified in the publication) [Fukumoto 2013]; 14.3 s-1 for N2-benzyloxycarbonyl-Arg-Arg-7-amido-4-methylcoumarin (mutant E490Q, pH not specified in the publication, temperature not specified in the publication) [Fukumoto 2013]; 22.8 s-1 for benzoyl-Arg-7-amido-4-methylcoumarin (mutant E524Q, pH not specified in the publication, temperature not specified in the publication) [Fukumoto 2013]; 33.9 s-1 for benzoyl-Arg-7-amido-4-methylcoumarin (mutant E490Q, pH not specified in the publication, temperature not specified in the publication) [Fukumoto 2013]
kcat/KM in Trypanosoma brucei: 50 mM-1 s-1 for benzoyl-L-Arg-7-amido-4-methylcoumarin (mutant enzyme E609F, at 37°C) [Mohd Ismail 2010]; 67 mM-1 s-1 for benzoyl-L-Arg-7-amido-4-methylcoumarin (mutant enzyme E607Q, at 37°C) [Mohd Ismail 2010]; 77 mM-1 s-1 for benzoyl-L-Arg-7-amido-4-methylcoumarin (mutant enzyme E609R, at 37°C) [Mohd Ismail 2010]; 83 mM-1 s-1 for benzyloxycarbonyl-L-Arg-7-amido-4-methylcoumarin (mutant enzyme E607Q, at 37°C) [Mohd Ismail 2010]; 129 mM-1 s-1 for benzoyl-L-Arg-7-amido-4-methylcoumarin (mutant enzyme E607Q/E609Q, at 37°C) [Mohd Ismail 2010]; 217 mM-1 s-1 for benzyloxycarbonyl-L-Arg-7-amido-4-methylcoumarin (mutant enzyme E607Q/E609Q, at 37°C) [Mohd Ismail 2010]; 250 mM-1 s-1 for benzyloxycarbonyl-L-Arg-7-amido-4-methylcoumarin (mutant enzyme E609R, at 37°C) [Mohd Ismail 2010]; 265 mM-1 s-1 for benzyloxycarbonyl-L-Arg-7-amido-4-methylcoumarin (mutant enzyme E609F, at 37°C) [Mohd Ismail 2010]; 551 mM-1 s-1 for benzoyl-L-Arg-7-amido-4-methylcoumarin (mutant enzyme E609L, at 37°C) [Mohd Ismail 2010]; 647 mM-1 s-1 for benzoyl-L-Arg-7-amido-4-methylcoumarin (mutant enzyme E609Q/E610Q, at 37°C) [Mohd Ismail 2010]; 677 mM-1 s-1 for benzoyl-L-Arg-7-amido-4-methylcoumarin (mutant enzyme E609A, at 37°C) [Mohd Ismail 2010]; 750 mM-1 s-1 for benzyloxycarbonyl-L-Arg-7-amido-4-methylcoumarin (mutant enzyme E609Q/E610Q, at 37°C) [Mohd Ismail 2010]; 790 mM-1 s-1 for benzyloxycarbonyl-L-Arg-7-amido-4-methylcoumarin (mutant enzyme E609L, at 37°C) [Mohd Ismail 2010]; 1030 mM-1 s-1 for benzyloxycarbonyl-L-Arg-7-amido-4-methylcoumarin (mutant enzyme E609A, at 37°C) [Mohd Ismail 2010]; 1480 mM-1 s-1 for benzoyl-L-Arg-7-amido-4-methylcoumarin (mutant enzyme E609Q, at 37°C) [Mohd Ismail 2010]; 1650 mM-1 s-1 for benzoyl-L-Arg-7-amido-4-methylcoumarin (mutant enzyme E610Q, at 37°C) [Mohd Ismail 2010]; 1960 mM-1 s-1 for benzyloxycarbonyl-L-Arg-7-amido-4-methylcoumarin (mutant enzyme E609Q, at 37°C) [Mohd Ismail 2010]; 2480 mM-1 s-1 for benzoyl-L-Arg-7-amido-4-methylcoumarin (wild type enzyme, at 37°C) [Mohd Ismail 2010]; 2590 mM-1 s-1 for benzyloxycarbonyl-L-Arg-7-amido-4-methylcoumarin (mutant enzyme E610Q, at 37°C) [Mohd Ismail 2010]; 4960 mM-1 s-1 for benzyloxycarbonyl-L-Arg-7-amido-4-methylcoumarin (wild type enzyme, at 37°C) [Mohd Ismail 2010]; 31 mM-1 s-1 for benzyloxycarbonyl-Arg-Thr-Lys-Arg-7-amido-4-methylcoumarin (mutant E172Q, pH not specified in the publication, temperature not specified in the publication) [Fukumoto 2013]; 66 mM-1 s-1 for benzyloxycarbonyl-Leu-Lys-Arg-7-amido-4-methylcoumarin (mutant E172Q, pH not specified in the publication, temperature not specified in the publication) [Fukumoto 2013]
kcat/KM in Trypanosoma brucei: 120 mM-1 s-1 for benzoyloxycarbonyl-Phe-Arg-7-amido-4-methylcoumarin (mutant E172Q, pH not specified in the publication, temperature not specified in the publication) [Fukumoto 2013]; 190 mM-1 s-1 for benzoyloxycarbonyl-Phe-Arg-7-amido-4-methylcoumarin (mutant R689A, pH not specified in the publication, temperature not specified in the publication) [Fukumoto 2013]; 310 mM-1 s-1 for benzoyl-Arg-7-amido-4-methylcoumarin (mutant E172Q, pH not specified in the publication, temperature not specified in the publication) [Fukumoto 2013]; 330 mM-1 s-1 for benzoyl-Arg-7-amido-4-methylcoumarin (mutant R689A, pH not specified in the publication, temperature not specified in the publication) [Fukumoto 2013]; 340 mM-1 s-1 for benzyloxycarbonyl-Leu-Lys-Arg-7-amido-4-methylcoumarin (mutant R689A, pH not specified in the publication, temperature not specified in the publication) [Fukumoto 2013]; 880 mM-1 s-1 for benzoyloxycarbonyl-Phe-Arg-7-amido-4-methylcoumarin (mutant E490Q, pH not specified in the publication, temperature not specified in the publication) [Fukumoto 2013]; 1460 mM-1 s-1 for N2-benzyloxycarbonyl-Arg-Arg-7-amido-4-methylcoumarin (mutant E172Q, pH not specified in the publication, temperature not specified in the publication) [Fukumoto 2013]; 1660 mM-1 s-1 for benzoyloxycarbonyl-Phe-Arg-7-amido-4-methylcoumarin (mutant E524Q, pH not specified in the publication, temperature not specified in the publication) [Fukumoto 2013]; 2310 mM-1 s-1 for N2-benzyloxycarbonyl-Arg-Arg-7-amido-4-methylcoumarin (mutant R689A, pH not specified in the publication, temperature not specified in the publication) [Fukumoto 2013]; 2480 mM-1 s-1 for benzoyloxycarbonyl-Phe-Arg-7-amido-4-methylcoumarin (wild-type, pH not specified in the publication, temperature not specified in the publication) [Fukumoto 2013]; 2870 mM-1 s-1 for benzyloxycarbonyl-Leu-Lys-Arg-7-amido-4-methylcoumarin (wild-type, pH not specified in the publication, temperature not specified in the publication) [Fukumoto 2013]; 3370 mM-1 s-1 for benzyloxycarbonyl-Leu-Lys-Arg-7-amido-4-methylcoumarin (mutant E490Q, pH not specified in the publication, temperature not specified in the publication) [Fukumoto 2013]; 4010 mM-1 s-1 for benzoyl-Arg-7-amido-4-methylcoumarin (mutant E490Q, pH not specified in the publication, temperature not specified in the publication) [Fukumoto 2013]; 4040 mM-1 s-1 for benzoyl-Arg-7-amido-4-methylcoumarin (mutant E524Q, pH not specified in the publication, temperature not specified in the publication) [Fukumoto 2013]
kcat/KM in Trypanosoma brucei: 4960 mM-1 s-1 for benzoyl-Arg-7-amido-4-methylcoumarin (wild-type, pH not specified in the publication, temperature not specified in the publication) [Fukumoto 2013]; 5450 mM-1 s-1 for benzyloxycarbonyl-Arg-Thr-Lys-Arg-7-amido-4-methylcoumarin (mutant R689A, pH not specified in the publication, temperature not specified in the publication) [Fukumoto 2013]; 8910 mM-1 s-1 for benzyloxycarbonyl-Arg-Thr-Lys-Arg-7-amido-4-methylcoumarin (wild-type, pH not specified in the publication, temperature not specified in the publication) [Fukumoto 2013]; 9090 mM-1 s-1 for benzyloxycarbonyl-Arg-Thr-Lys-Arg-7-amido-4-methylcoumarin (mutant E490Q, pH not specified in the publication, temperature not specified in the publication) [Fukumoto 2013]; 19300 mM-1 s-1 for benzyloxycarbonyl-Leu-Lys-Arg-7-amido-4-methylcoumarin (mutant E524Q, pH not specified in the publication, temperature not specified in the publication) [Fukumoto 2013]; 21600 mM-1 s-1 for N2-benzyloxycarbonyl-Arg-Arg-7-amido-4-methylcoumarin (wild-type, pH not specified in the publication, temperature not specified in the publication) [Fukumoto 2013]; 22900 mM-1 s-1 for benzyloxycarbonyl-Arg-Thr-Lys-Arg-7-amido-4-methylcoumarin (mutant E524Q, pH not specified in the publication, temperature not specified in the publication) [Fukumoto 2013]; 33300 mM-1 s-1 for N2-benzyloxycarbonyl-Arg-Arg-7-amido-4-methylcoumarin (mutant E490Q, pH not specified in the publication, temperature not specified in the publication) [Fukumoto 2013]; 69400 mM-1 s-1 for N2-benzyloxycarbonyl-Arg-Arg-7-amido-4-methylcoumarin (mutant E524Q, pH not specified in the publication, temperature not specified in the publication) [Fukumoto 2013]
Specific activity in Trypanosoma brucei: 0.0001 µmol/min/mg (mutant enzyme E607Q/E609Q, towards benzyloxycarbonyl-L-Phe-L-Arg-7-amido-4-methylcoumarin, at 37°C) [Mohd Ismail 2010]; 0.000323 µmol/min/mg (mutant enzyme E607Q, towards benzyloxycarbonyl-L-Phe-L-Arg-7-amido-4-methylcoumarin, at 37°C) [Mohd Ismail 2010]; 0.011 µmol/min/mg (mutant enzyme E609Q/E610Q, towards benzyloxycarbonyl-L-Phe-L-Arg-7-amido-4-methylcoumarin, at 37°C) [Mohd Ismail 2010]; 0.0209 µmol/min/mg (mutant enzyme E610Q, towards benzyloxycarbonyl-L-Phe-L-Arg-7-amido-4-methylcoumarin, at 37°C) [Mohd Ismail 2010]; 0.0221 µmol/min/mg (mutant enzyme E609Q, towards benzyloxycarbonyl-L-Phe-L-Arg-7-amido-4-methylcoumarin, at 37°C) [Mohd Ismail 2010]; 0.0279 µmol/min/mg (wild type enzyme, towards benzyloxycarbonyl-L-Phe-L-Arg-7-amido-4-methylcoumarin, at 37°C) [Mohd Ismail 2010]
Variants in Trypanosoma brucei: C256S (750fold reduction in inhibition rate constant for iodoacetic acid and more than 100fold reduction in inhibition rate constant for NEM compared to wild-type enzyme) [Morty 2005a]; C559S (mutant shows significant decrease in activation by reducing agents. This residue may thus mediate the activity enhancing effect of reducing agents) [Coetzer 2008]; C597S (mutant shows significant decrease in activation by reducing agents. This residue may thus mediate the activity enhancing effect of reducing agents) [Coetzer 2008]; cys256 is identified as the reactive cysteine residue responsible for inactivation by N-ethylmaleimide and iodoacetic acid [Coetzer 2008]; E607Q (the mutant shows reduced kcat/Km compared to the wild type enzyme) [Mohd Ismail 2010]; E607Q/E609Q (the mutant shows reduced kcat/Km compared to the wild type enzyme) [Mohd Ismail 2010]; E609A (the mutant shows reduced kcat/Km compared to the wild type enzyme) [Mohd Ismail 2010]; E609F (the mutant shows reduced kcat/Km compared to the wild type enzyme) [Mohd Ismail 2010]; E609L (the mutant shows reduced kcat/Km compared to the wild type enzyme) [Mohd Ismail 2010]; E609Q (the mutant shows reduced kcat/Km compared to the wild type enzyme) [Mohd Ismail 2010]; E609Q/E610Q (the mutant shows reduced kcat/Km compared to the wild type enzyme) [Mohd Ismail 2010]; E609R (the mutant shows reduced kcat/Km compared to the wild type enzyme) [Mohd Ismail 2010]; E610Q (the mutant shows reduced kcat/Km compared to the wild type enzyme, the mutation results in a marked decrease in thermal stability, the mutant is inactivated to 63% of the control by 3 M urea) [Mohd Ismail 2010]; E172Q (mutation in residue predicted to form interdomain salt bridges, residue is critical for catalytic activity) [Fukumoto 2013]; E490Q (mutation in residue predicted to form interdomain salt bridges. Mutant exhibits markedly decreased thermal stability. The boundary regions between the beta-propeller domain and catalytic domains of the E490Q mutant are unfolded with heat treatment) [Fukumoto 2013]; E524Q (mutation in residue predicted to form interdomain salt bridges) [Fukumoto 2013]; R689A (mutation in residue predicted to form interdomain salt bridges) [Fukumoto 2013]
Subunits in Trypanosoma brucei: x * 80000, SDS-PAGE under reducing and non-reducing conditions [Morty 2005a]; homodimer (2 * 84000, calculated from amino acid sequence) [Mohd Ismail 2010]
Molecular weight in Trypanosoma brucei: 80000 Da (x * 80000, SDS-PAGE under reducing and non-reducing conditions) [Morty 2005a]; 84000 Da (2 * 84000, calculated from amino acid sequence) [Mohd Ismail 2010]; 160000 Da (gel filtration) [Mohd Ismail 2010]
Temperature optimum in Trypanosoma brucei: 25 °C (optimum temperature for the reactions of amide substrates slightly below) [Hemerly 2003]
Temperature range in Trypanosoma brucei: 5-37 °C [Hemerly 2003]
Thermal stability in Trypanosoma brucei: 45-53 °C (following treatment at 45°C for 20 min the relative activity of wild type enzyme is 89%, the melting temperature of the wild type enzyme is at 53.3°C) [Mohd Ismail 2010]; 42 °C (30 min, wild-type, 89% residual activity, mutants E172Q, E490Q, E524Q and R689A 99%, 9%, 49% and 73% residual activity, respectively) [Fukumoto 2013]
Stability in Trypanosoma brucei: the wild type enzyme is not digested by trypsin at 25°C [Mohd Ismail 2010]
Organic solvents in Trypanosoma brucei: urea (the wild type enzyme is resistant to treatment with 3 M urea) [Mohd Ismail 2010]
Crystal structure in Trypanosoma brucei: using the hanging-drop vapour-diffusion technique in 7% (w/v) polyethylene glycol 6000, 1 M LiCl, 0.1 M bis-tris propane pH 7.5. Diffraction data to 2.7 A resolution are collected using synchrotron radiation. The crystals belong to space group P3121 or P3221, with unit-cell parameters a = b = 124.5, c = 249.9 A. A complete data set to 2.7 A is collected using synchrotron radiation [Rea 2006]; crystal structure solved at 2.7 A resolution [Coetzer 2008]
Cloning in Trypanosoma brucei: expressed in Escherichia coli [Hemerly 2003]; Oligopeptidase B is overexpressed in Escherichia coli as an N-terminally hexahistidine-tagged fusion protein [Rea 2006]; expressed in Escherichia coli BL21 cells [Mohd Ismail 2010]
Purification in Trypanosoma brucei: purified by using metal-affinity chromatography [Rea 2006]; Ni-NTA agarose column chromatography [Mohd Ismail 2010]
Names used in Trypanosoma brucei: Tb-OP [Hemerly 2003]; oligopeptidase B [Rea 2006, Coetzer 2008, Mohd Ismail 2010]; OP-Tb [Coetzer 2008]; OPB [Mohd Ismail 2010]

Protein in Trypanosoma cruzi: studied in [Hemerly 2003, Fernandes 2005, Motta 2012]; Tc00.1047053503995.50 (Q4CW30) [Coetzer 2008]
Natural substrates and products in Trypanosoma cruzi: the enzyme may be associated with Chagas disease pathogenesis nb yhydrolyzing host proteins and inducing host immune responses [Fernandes 2005]
Substrates and products in Trypanosoma cruzi: 2-aminobenzoyl-ADGRGAGQ-N-(2,4-dinitrophenyl)ethylenediamine + H2O -> 2-aminobenzoyl-ADGR + GAGQ-N-(2,4-dinitrophenyl)ethylenediamine [Hemerly 2003]; 2-aminobenzoyl-AEGRGAGQ-N-(2,4-dinitrophenyl)ethylenediamine + H2O -> 2-aminobenzoyl-AEGR + GAGQ-N-(2,4-dinitrophenyl)ethylenediamine [Hemerly 2003]; 2-aminobenzoyl-AFGRGAGQ-N-(2,4-dinitrophenyl)ethylenediamine + H2O -> 2-aminobenzoyl-AFGR + GAGQ-N-(2,4-dinitrophenyl)ethylenediamine [Hemerly 2003]; 2-aminobenzoyl-AGDRGAGQ-N-(2,4-dinitrophenyl)ethylenediamine + H2O -> 2-aminobenzoyl-AGDR + GAGQ-N-(2,4-dinitrophenyl)ethylenediamine [Hemerly 2003]; 2-aminobenzoyl-AGERGAGQ-N-(2,4-dinitrophenyl)ethylenediamine + H2O -> 2-aminobenzoyl-AGER + GAGQ-N-(2,4-dinitrophenyl)ethylenediamine [Hemerly 2003]; 2-aminobenzoyl-AGFRGAGQ-N-(2,4-dinitrophenyl)ethylenediamine + H2O -> 2-aminobenzoyl-AGFR + GAGQ-N-(2,4-dinitrophenyl)ethylenediamine [Hemerly 2003]; 2-aminobenzoyl-AGGRDAGQ-N-(2,4-dinitrophenyl)ethylenediamine + H2O -> 2-aminobenzoyl-AGGR + DAGQ-N-(2,4-dinitrophenyl)ethylenediamine [Hemerly 2003]; 2-aminobenzoyl-AGGREAGQ-N-(2,4-dinitrophenyl)ethylenediamine + H2O -> 2-aminobenzoyl-AGGR + EAGQ-N-(2,4-dinitrophenyl)ethylenediamine [Hemerly 2003]; 2-aminobenzoyl-AGGRFAGQ-N-(2,4-dinitrophenyl)ethylenediamine + H2O -> 2-aminobenzoyl-AGGR + FAGQ-N-(2,4-dinitrophenyl)ethylenediamine [Hemerly 2003]; 2-aminobenzoyl-AGGRGADQ-N-(2,4-dinitrophenyl)ethylenediamine + H2O -> 2-aminobenzoyl-AGGR + GADQ-N-(2,4-dinitrophenyl)ethylenediamine [Hemerly 2003]; 2-aminobenzoyl-AGGRGAEQ-N-(2,4-dinitrophenyl)ethylenediamine + H2O -> 2-aminobenzoyl-AGGR + GAEQ-N-(2,4-dinitrophenyl)ethylenediamine [Hemerly 2003]; 2-aminobenzoyl-AGGRGAFQ-N-(2,4-dinitrophenyl)ethylenediamine + H2O -> 2-aminobenzoyl-AGGR + GAFQ-N-(2,4-dinitrophenyl)ethylenediamine [Hemerly 2003]; 2-aminobenzoyl-AGGRGAGQ-N-(2,4-dinitrophenyl)ethylenediamine + H2O -> 2-aminobenzoyl-AGGR + GAGQ-N-(2,4-dinitrophenyl)ethylenediamine [Hemerly 2003]; 2-aminobenzoyl-AGGRGAHQ-N-(2,4-dinitrophenyl)ethylenediamine + H2O -> 2-aminobenzoyl-AGGR + GAHQ-N-(2,4-dinitrophenyl)ethylenediamine [Hemerly 2003]; 2-aminobenzoyl-AGGRGAIQ-N-(2,4-dinitrophenyl)ethylenediamine + H2O -> 2-aminobenzoyl-AGGR + GAIQ-N-(2,4-dinitrophenyl)ethylenediamine [Hemerly 2003]; 2-aminobenzoyl-AGGRGALQ-N-(2,4-dinitrophenyl)ethylenediamine + H2O -> 2-aminobenzoyl-AGGR + GALQ-N-(2,4-dinitrophenyl)ethylenediamine [Hemerly 2003]; 2-aminobenzoyl-AGGRGAMQ-N-(2,4-dinitrophenyl)ethylenediamine + H2O -> 2-aminobenzoyl-AGGR + GAMQ-N-(2,4-dinitrophenyl)ethylenediamine [Hemerly 2003]
Substrates and products in Trypanosoma cruzi: 2-aminobenzoyl-AGGRGANQ-N-(2,4-dinitrophenyl)ethylenediamine + H2O -> 2-aminobenzoyl-AGGR + GANQ-N-(2,4-dinitrophenyl)ethylenediamine [Hemerly 2003]; 2-aminobenzoyl-AGGRGAPQ-N-(2,4-dinitrophenyl)ethylenediamine + H2O -> 2-aminobenzoyl-AGGR + GAPQ-N-(2,4-dinitrophenyl)ethylenediamine [Hemerly 2003]; 2-aminobenzoyl-AGGRGAQ-N-(2,4-dinitrophenyl)ethylenediamine + H2O -> ? [Hemerly 2003]; 2-aminobenzoyl-AGGRGAQQ-N-(2,4-dinitrophenyl)ethylenediamine + H2O -> 2-aminobenzoyl-AGGR + GAQQ-N-(2,4-dinitrophenyl)ethylenediamine [Hemerly 2003]; 2-aminobenzoyl-AGGRGASQ-N-(2,4-dinitrophenyl)ethylenediamine + H2O -> 2-aminobenzoyl-AGGR + GASQ-N-(2,4-dinitrophenyl)ethylenediamine [Hemerly 2003]; 2-aminobenzoyl-AGGRGATQ-N-(2,4-dinitrophenyl)ethylenediamine + H2O -> 2-aminobenzoyl-AGGR + GATQ-N-(2,4-dinitrophenyl)ethylenediamine [Hemerly 2003]; 2-aminobenzoyl-AGGRGAVQ-N-(2,4-dinitrophenyl)ethylenediamine + H2O -> 2-aminobenzoyl-AGGR + GAVQ-N-(2,4-dinitrophenyl)ethylenediamine [Hemerly 2003]; 2-aminobenzoyl-AGGRGAYQ-N-(2,4-dinitrophenyl)ethylenediamine + H2O -> 2-aminobenzoyl-AGGR + GAYQ-N-(2,4-dinitrophenyl)ethylenediamine [Hemerly 2003]; 2-aminobenzoyl-AGGRGDGQ-N-(2,4-dinitrophenyl)ethylenediamine + H2O -> 2-aminobenzoyl-AGGR + GDGQ-N-(2,4-dinitrophenyl)ethylenediamine [Hemerly 2003]; 2-aminobenzoyl-AGGRGEGQ-N-(2,4-dinitrophenyl)ethylenediamine + H2O -> 2-aminobenzoyl-AGGR + GEGQ-N-(2,4-dinitrophenyl)ethylenediamine [Hemerly 2003]; 2-aminobenzoyl-AGGRGFGQ-N-(2,4-dinitrophenyl)ethylenediamine + H2O -> 2-aminobenzoyl-AGGR + GFGQ-N-(2,4-dinitrophenyl)ethylenediamine [Hemerly 2003]; 2-aminobenzoyl-AGGRGGGQ-N-(2,4-dinitrophenyl)ethylenediamine + H2O -> 2-aminobenzoyl-AGGR + GGGQ-N-(2,4-dinitrophenyl)ethylenediamine [Hemerly 2003]; 2-aminobenzoyl-AGGRGGGQG-N-(2,4-dinitrophenyl)ethylenediamine + H2O -> 2-aminobenzoyl-AGGR + GGGQG-N-(2,4-dinitrophenyl)ethylenediamine [Hemerly 2003]; 2-aminobenzoyl-AGGRGHGQ-N-(2,4-dinitrophenyl)ethylenediamine + H2O -> 2-aminobenzoyl-AGGR + GHGQ-N-(2,4-dinitrophenyl)ethylenediamine [Hemerly 2003]; 2-aminobenzoyl-AGGRGIGQ-N-(2,4-dinitrophenyl)ethylenediamine + H2O -> 2-aminobenzoyl-AGGR + GIGQ-N-(2,4-dinitrophenyl)ethylenediamine [Hemerly 2003]; 2-aminobenzoyl-AGGRGLGQ-N-(2,4-dinitrophenyl)ethylenediamine + H2O -> 2-aminobenzoyl-AGGR + GLGQ-N-(2,4-dinitrophenyl)ethylenediamine [Hemerly 2003]; 2-aminobenzoyl-AGGRGMGQ-N-(2,4-dinitrophenyl)ethylenediamine + H2O -> 2-aminobenzoyl-AGGR + GMGQ-N-(2,4-dinitrophenyl)ethylenediamine [Hemerly 2003]
Substrates and products in Trypanosoma cruzi: 2-aminobenzoyl-AGGRGNGQ-N-(2,4-dinitrophenyl)ethylenediamine + H2O -> 2-aminobenzoyl-AGGR + GNGQ-N-(2,4-dinitrophenyl)ethylenediamine [Hemerly 2003]; 2-aminobenzoyl-AGGRGPGQ-N-(2,4-dinitrophenyl)ethylenediamine + H2O -> 2-aminobenzoyl-AGGR + GPGQ-N-(2,4-dinitrophenyl)ethylenediamine [Hemerly 2003]; 2-aminobenzoyl-AGGRGQGQ-N-(2,4-dinitrophenyl)ethylenediamine + H2O -> 2-aminobenzoyl-AGGR + GQGQ-N-(2,4-dinitrophenyl)ethylenediamine [Hemerly 2003]; 2-aminobenzoyl-AGGRGSGQ-N-(2,4-dinitrophenyl)ethylenediamine + H2O -> 2-aminobenzoyl-AGGRG + Ser-Gly-Gln-N-(2,4-dinitrophenyl)ethylenediamine [Hemerly 2003]; 2-aminobenzoyl-AGGRGTGQ-N-(2,4-dinitrophenyl)ethylenediamine + H2O -> 2-aminobenzoyl-AGGR + GTGQ-N-(2,4-dinitrophenyl)ethylenediamine + H2O [Hemerly 2003]; 2-aminobenzoyl-AGGRGVGQ-N-(2,4-dinitrophenyl)ethylenediamine + H2O -> 2-aminobenzoyl-AGGR + GVGQ-N-(2,4-dinitrophenyl)ethylenediamine [Hemerly 2003]; 2-aminobenzoyl-AGGRGYGQ-N-(2,4-dinitrophenyl)ethylenediamine + H2O -> 2-aminobenzoyl-AGGR + GYGQ-N-(2,4-dinitrophenyl)ethylenediamine [Hemerly 2003]; 2-aminobenzoyl-AGGRHAGQ-N-(2,4-dinitrophenyl)ethylenediamine + H2O -> 2-aminobenzoyl-AGGR + HAGQ-N-(2,4-dinitrophenyl)ethylenediamine [Hemerly 2003]; 2-aminobenzoyl-AGGRIAGQ-N-(2,4-dinitrophenyl)ethylenediamine + H2O -> 2-aminobenzoyl-AGGR + IAGQ-N-(2,4-dinitrophenyl)ethylenediamine [Hemerly 2003]; 2-aminobenzoyl-AGGRLAGQ-N-(2,4-dinitrophenyl)ethylenediamine + H2O -> 2-aminobenzoyl-AGGR + LAGQ-N-(2,4-dinitrophenyl)ethylenediamine [Hemerly 2003]; 2-aminobenzoyl-AGGRMAGQ-N-(2,4-dinitrophenyl)ethylenediamine + H2O -> 2-aminobenzoyl-AGGR + MAGQ-N-(2,4-dinitrophenyl)ethylenediamine [Hemerly 2003]; 2-aminobenzoyl-AGGRNAGQ-N-(2,4-dinitrophenyl)ethylenediamine + H2O -> 2-aminobenzoyl-AGGR + NAGQ-N-(2,4-dinitrophenyl)ethylenediamine [Hemerly 2003]; 2-aminobenzoyl-AGGRPAGQ-N-(2,4-dinitrophenyl)ethylenediamine + H2O -> 2-aminobenzoyl-AGGR + PAGQ-N-(2,4-dinitrophenyl)ethylenediamine [Hemerly 2003]; 2-aminobenzoyl-AGGRQAGQ-N-(2,4-dinitrophenyl)ethylenediamine + H2O -> 2-aminobenzoyl-AGGR + QAGQ-N-(2,4-dinitrophenyl)ethylenediamine [Hemerly 2003]; 2-aminobenzoyl-AGGRSAGQ-N-(2,4-dinitrophenyl)ethylenediamine + H2O -> 2-aminobenzoyl-AGGR + SAGQ-N-(2,4-dinitrophenyl)ethylenediamine [Hemerly 2003]; 2-aminobenzoyl-AGGRTAGQ-N-(2,4-dinitrophenyl)ethylenediamine + H2O -> 2-aminobenzoyl-AGGR + TAGQ-N-(2,4-dinitrophenyl)ethylenediamine [Hemerly 2003]; 2-aminobenzoyl-AGGRVAGQ-N-(2,4-dinitrophenyl)ethylenediamine + H2O -> 2-aminobenzoyl-AGGR + VAGQ-N-(2,4-dinitrophenyl)ethylenediamine [Hemerly 2003]
Substrates and products in Trypanosoma cruzi: 2-aminobenzoyl-AGGRYAGQ-N-(2,4-dinitrophenyl)ethylenediamine + H2O -> 2-aminobenzoyl-AGGR + YAGQ-N-(2,4-dinitrophenyl)ethylenediamine [Hemerly 2003]; 2-aminobenzoyl-AGHRGAGQ-N-(2,4-dinitrophenyl)ethylenediamine + H2O -> 2-aminobenzoyl-AGHR + GAGQ-N-(2,4-dinitrophenyl)ethylenediamine [Hemerly 2003]; 2-aminobenzoyl-AGIRGAGQ-N-(2,4-dinitrophenyl)ethylenediamine + H2O -> 2-aminobenzoyl-AGIR + GAGQ-N-(2,4-dinitrophenyl)ethylenediamine [Hemerly 2003]; 2-aminobenzoyl-AGKRGAGQ-N-(2,4-dinitrophenyl)ethylenediamine + H2O -> 2-aminobenzoyl-AGKR + GAGQ-N-(2,4-dinitrophenyl)ethylenediamine [Hemerly 2003]; 2-aminobenzoyl-AGLRGAGQ-N-(2,4-dinitrophenyl)ethylenediamine + H2O -> 2-aminobenzoyl-AGLR + GAGQ-N-(2,4-dinitrophenyl)ethylenediamine [Hemerly 2003]; 2-aminobenzoyl-AGMRGAGQ-N-(2,4-dinitrophenyl)ethylenediamine + H2O -> 2-aminobenzoyl-AGMR + GAGQ-N-(2,4-dinitrophenyl)ethylenediamine [Hemerly 2003]; 2-aminobenzoyl-AGNRGAGQ-N-(2,4-dinitrophenyl)ethylenediamine + H2O -> 2-aminobenzoyl-AGNR + GAGQ-N-(2,4-dinitrophenyl)ethylenediamine [Hemerly 2003]; 2-aminobenzoyl-AGPRGAGQ-N-(2,4-dinitrophenyl)ethylenediamine + H2O -> 2-aminobenzoyl-AGPR + GAGQ-N-(2,4-dinitrophenyl)ethylenediamine [Hemerly 2003]; 2-aminobenzoyl-AGQRGAGQ-N-(2,4-dinitrophenyl)ethylenediamine + H2O -> 2-aminobenzoyl-AGQR + GAGQ-N-(2,4-dinitrophenyl)ethylenediamine [Hemerly 2003]; 2-aminobenzoyl-AGRRGAGQ-N-(2,4-dinitrophenyl)ethylenediamine + H2O -> 2-aminobenzoyl-AGRR + GAGQ-N-(2,4-dinitrophenyl)ethylenediamine [Hemerly 2003]; 2-aminobenzoyl-AGRRRAQ-N-(2,4-dinitrophenyl)ethylenediamine + H2O -> ? [Hemerly 2003]; 2-aminobenzoyl-AGSRGAGQ-N-(2,4-dinitrophenyl)ethylenediamine + H2O -> 2-aminobenzoyl-AGSR + GAGQ-N-(2,4-dinitrophenyl)ethylenediamine [Hemerly 2003]; 2-aminobenzoyl-AGTRGAGQ-N-(2,4-dinitrophenyl)ethylenediamine + H2O -> 2-aminobenzoyl-AGTR + GAGQ-N-(2,4-dinitrophenyl)ethylenediamine [Hemerly 2003]; 2-aminobenzoyl-AGVRGAGQ-N-(2,4-dinitrophenyl)ethylenediamine + H2O -> 2-aminobenzoyl-AGVR + GAGQ-N-(2,4-dinitrophenyl)ethylenediamine [Hemerly 2003]; 2-aminobenzoyl-AGYRGAGQ-N-(2,4-dinitrophenyl)ethylenediamine + H2O -> 2-aminobenzoyl-AGYR + GAGQ-N-(2,4-dinitrophenyl)ethylenediamine [Hemerly 2003]; 2-aminobenzoyl-AHGRGAGQ-N-(2,4-dinitrophenyl)ethylenediamine + H2O -> 2-aminobenzoyl-AHGR + GAGQ-N-(2,4-dinitrophenyl)ethylenediamine [Hemerly 2003]; 2-aminobenzoyl-AHKRYSHQ-N-(2,4-dinitrophenyl)ethylenediamine + H2O -> ? [Hemerly 2003]; 2-aminobenzoyl-AIGRGAGQ-N-(2,4-dinitrophenyl)ethylenediamine + H2O -> 2-aminobenzoyl-AIGR + GAGQ-N-(2,4-dinitrophenyl)ethylenediamine [Hemerly 2003]

References:
[Hemerly 2003] Hemerly, J.P.; Oliveira, V.; Del Nery, E.; Morty, R.E.; Andrews, N.W.; Juliano, M.A.; Juliano, L. Subsite specificity (S3, S2, S1', S2' and S3') of oligopeptidase B from Trypanosoma cruzi and Trypanosoma brucei using fluorescent quenched peptides: comparative study and identification of specific carboxypeptidase activity (2003), Biochem. J., 373, 933-939.
[Morty 2005a] Morty, R.E.; Shih, A.Y.; Fulop, V.; Andrews, N.W. Identification of the reactive cysteine residues in oligopeptidase B from Trypanosoma brucei (2005), FEBS Lett., 579, 2191-2196.
[Fernandes 2005] Fernandes, L.C.; Bastos, I.M.; Lauria-Pires, L.; Rosa, A.C.; Teixeira, A.R.; Grellier, P.; Schrevel, J.; Santana, J.M. Specific human antibodies do not inhibit Trypanosoma cruzi oligopeptidase B and cathepsin B, and immunoglobulin G enhances the activity of trypomastigote-secreted oligopeptidase B (2005), Microbes Infect., 7, 375-384.
[Rea 2006] Rea, D.; Hazell, C.; Andrews, N.W.; Morty, R.E.; Fueloep, V. Expression, purification and preliminary crystallographic analysis of oligopeptidase B from Trypanosoma brucei (2006), Acta Crystallogr. Sect. F, 62, 808-810.
[Coetzer 2008] Coetzer, T.H.; Goldring, J.P.; Huson, L.E. Oligopeptidase B: a processing peptidase involved in pathogenesis (2008), Biochimie, 90, 336-344.
[Mohd Ismail 2010] Mohd Ismail, N.I.; Yuasa, T.; Yuasa, K.; Nambu, Y.; Nisimoto, M.; Goto, M.; Matsuki, H.; Inoue, M.; Nagahama, M.; Tsuji, A. A critical role for highly conserved Glu(610) residue of oligopeptidase B from Trypanosoma brucei in thermal stability (2010), J. Biochem., 147, 201-211.
[Fukumoto 2013] Fukumoto, J.; Ismail, N.I.; Kubo, M.; Kinoshita, K.; Inoue, M.; Yuasa, K.; Nishimoto, M.; Matsuki, H.; Tsuji, A. Possible role of inter-domain salt bridges in oligopeptidase B from Trypanosoma brucei: critical role of Glu172 of non-catalytic beta-propeller domain in catalytic activity and Glu490 of catalytic domain in stability of OPB (2013), J. Biochem., 154, 465-473.
[Motta 2012] Motta, F.; Bastos, I.; Faudry, E.; Ebel, C.; Lima, M.; Neves, D.; Ragno, M.; Barbosa, J.; de Freitas, S.; Santana, J. The Trypanosoma cruzi virulence factor oligopeptidase B (OPBTc) assembles into an active and stable dimer (2012), PLoS ONE, 7, e30431.